Pathway: tetrahydrofolate interconversion
Organism: Clostridium botulinum (strain Kyoto / Type A2)

Class: One-carbon metabolism

Member: Formate--tetrahydrofolate ligase, gene fhs (CLM_4009), UniProt C1FND0, EC 6.3.4.3
  (6S)-5,6,7,8-tetrahydrofolate + formate + ATP = (6R)-10-formyltetrahydrofolate + ADP + phosphate [RHEA:20221]
  Evidence for the pathway: by sequence model
Member: Bifunctional protein FolD, gene folD (CLM_1323), UniProt C1FKP7, EC 1.5.1.5, 3.5.4.9
  (6R)-5,10-methylene-5,6,7,8-tetrahydrofolate + NADP(+) = (6R)-5,10-methenyltetrahydrofolate + NADPH [RHEA:22812]
  (6R)-5,10-methenyltetrahydrofolate + H2O = (6R)-10-formyltetrahydrofolate + H(+) [RHEA:23700]
  Function: Catalyzes the oxidation of 5,10-methylenetetrahydrofolate to 5,10-methenyltetrahydrofolate and then the hydrolysis of 5,10-methenyltetrahydrofolate to 10-formyltetrahydrofolate.
  Evidence for the pathway: by sequence model
Member: Serine hydroxymethyltransferase, gene glyA (CLM_2902), UniProt C1FTF1, EC 2.1.2.1
  (6R)-5,10-methylene-5,6,7,8-tetrahydrofolate + glycine + H2O = (6S)-5,6,7,8-tetrahydrofolate + L-serine [RHEA:15481]
  Cofactors: pyridoxal 5'-phosphate
  Location: Cytoplasm
  Evidence for the pathway: by sequence model
